Text mining of the figure suggests these Homo sapiens genes: ACE2, ACE

Caption: Schematic diagram of the role of ACE2 in renin-angiotensin-aldosterone system and its protective effect on organs. Ang I is converted to Ang II by ACE. ACE2 converts Ang II to Ang 1-7. Ang 1-7 interacts with Mas receptor to exert opposite effect to ACE/Ang II/AT1R pathway in multiple organs such as heart, lung, and kidney. ACE2 also cleaves Ang I to produce the presumably inactive Ang 1-9, and Ang1-9 can further be converted to Ang1-7 by ACE. Ang I: angiotensin I; Ang II: angiotensin II; ACE: angiotensin-converting enzyme; ACE2: angiotensin-converting enzyme 2; Ang1-7: angiotensin 1-7; Ang1-9: angiotensin 1-9; AT1R: angiotensin II type 1 receptor. AT2R: angiotensin II type 2 receptor; Mas: Mas receptor.
Paper: Potential Role of ACE2 in Coronavirus Disease 2019 (COVID-19) Prevention and Management. Mengyuan Liu, et al. J Transl Int Med. 2020 Mar;8(1):9-19. PMC7227161, F1
Pathway figure: Role of ACE2 in renin-angiotensin-aldosterone system and its protective effect on organs
